# host glycan degradation locus of Bacteroides thetaiotaomicron (PUL0463)

Experimentally studied polysaccharide utilization locus (dbCAN-PUL).
Substrate: host glycan
Direction: degradation
Organism: Bacteroides thetaiotaomicron
Genome: AE015928.1 , 520419-541138
Loci: BT0433-BT0445
Evidence: microarray, qPCR
PMID: 18996345
CAZyme families: CE2,GH89
Paper: Mucosal glycan foraging enhances fitness and transmission of a saccharolytic human gut bacterial symbiont. 18996345, Cell Host Microbe. 2008 Nov 13;4(5):447-57. doi: 10.1016/j.chom.2008.09.007.

The distal human gut is a microbial bioreactor that digests complex carbohydrates. The strategies evolved by gut microbes to sense and process diverse glycans have important implications for the assembly and operation of this ecosystem. The human gut-derived bacterium Bacteroides thetaiotaomicron forages on both host and dietary glycans. Its ability to target these substrates resides in 88 polysaccharide utilization loci (PULs), encompassing 18% of its genome. Whole genome transcriptional profiling and genetic tests were used to define the mechanisms underlying host glycan foraging in vivo and in vitro. PULs that target all major classes of host glycans were identified. However, mucin O-glycans are the principal host substrate foraged in vivo. Simultaneous deletion of five genes encoding ECF-sigma transcription factors, which activate mucin O-glycan utilization, produces defects in bacterial persistence in the gut and in mother-to-offspring transmission. Thus, PUL-mediated glycan catabolism is an important component in gut colonization and may impact microbiota ecology.

Genes in order:

BT_0433, 1-1209 (-): transcription factor, Fe_dep_repress,DBD-SUPERFAMILY + 0043669
BT_0434, 1549-3432 (+): Pyridine nucleotide-disulphide oxidoreductase-like protein
BT_0435, 3471-4571 (+): hypothetical protein
BT_0436, 4577-5983 (+): transporter, TC 2.A.1.1.55
BT_0437, 6021-7211 (+): N-acylglucosamine 2-epimerase
BT_0438, 7260-9452 (+): CAZyme, GH89
BT_0439, 9587-12706 (+): transporter, TC 1.B.14.6.1
BT_0440, 12721-14604 (+): SusD homolog
BT_0441, 14614-16002 (+): putative chitobiase
BT_0442, 16020-17795 (+): glycerophosphoryl diester phosphodiesterase
BT_0443, 18021-18338 (+): thermostable beta-glucosidase B
BT_0444, 18350-19606 (+): hypothetical protein
BT_0445, 19620-20720 (+): CAZyme, CE2